Organism: Homo sapiens
Source: DisGeNet, disease

Members (15):
- COX15, MT-ATP6, MT-ND3, MT-ND5, NARS2, NDUFA10, NDUFA9, NDUFAF5, NDUFS4, NDUFS8, NDUFV1, POLG, SCO2, SDHA, SURF1

Category: Leigh Syndrome due to Mitochondrial Complex III Deficiency